Pathway figure: ERK5 Signalling and Resistance to ERK1/2 Pathway Therapeutics: The Path Less Travelled?
Paper: ERK5 Signalling and Resistance to ERK1/2 Pathway Therapeutics: The Path Less Travelled?. Simon J. Cook, et al. Front Cell Dev Biol. 2022;10:839997. PMC9315226, F1
Possible Homo sapiens genes, matched automatically to the figure's text: CDK1, BRAF, FOS

Caption: Mechanism of activation of ERK5 and its relationship to the canonical ERK1/pathway. The ERK5 signalling pathway is a three-tiered mitogen-activated protein kinase (MAPK) signalling cascade comprising the kinases MEKK2 and MEKK3 that phosphorylate and activate dual specificity kinase MEK5, which in turn phosphorylates the activation-loop T-E-Y motif in the ERK5 kinase domain, thereby activating it. Unlike ERK1/2, ERK5 has a large C-terminal extension that contains a nuclear localization signal (N) and a transcriptional transactivation domain (TAD). Upon kinase domain activation, ERK5 auto-phosphorylates multiple residues within its C-terminus, promoting nuclear localization of ERK5. This drives gene expression by direct phosphorylation of MEF2 transcription factors and by activation of the ERK5 TAD. Whilst MEK5 and MEK1/2 exhibit high sequence similarity MEK5 does not activate ERK1/2 and MEK1/2 do not activate ERK5; indeed, any effect of RAF-MEK1/2-ERK1/2 signalling on ERK5 activity is indirect and represents feed forward signalling or pathway cross talk. Indeed, some phosphorylation sites within the ERK5 C-terminus can also be phosphorylated by ERK1/2 and by CDK1 in mitosis. The C-terminal TAD can therefore integrate signals from both the ERK5 kinase domain and non-ERK5 kinases, including ERK1/2, to direct nuclear entry of ERK5.
